L-tryptophan biosynthesis in Chlamydia muridarum (strain MoPn / Nigg)

Class: Amino-acid biosynthesis

Sub-pathway: L-tryptophan from chorismate
Step 3 of 5: N-(5'-phosphoribosyl)anthranilate isomerase, gene trpF (TC_0603), UniProt Q9PK67, EC 5.3.1.24
  N-(5-phospho-beta-D-ribosyl)anthranilate = 1-(2-carboxyphenylamino)-1-deoxy-D-ribulose 5-phosphate [RHEA:21540]
